Steroid degradation (pathway)

ModelSEED model template for Gram-negative bacteria, version 7. Each reaction is followed by the functional roles that bring it into a model.

O2 + Cholesterol => H2O2 + Cholestenone (rxn01064; conditional)
NAD + Testosterone <=> NADH + H+ + Androstenedione (rxn01336; conditional)
NADP + Testosterone <=> NADPH + H+ + Androstenedione (rxn01338; conditional)
O2 + 3,4-Dihydroxy-9,10-secoandrosta-1,3,5(10)-triene-9,17-dione => H+ + 3-Hydroxy-5,9,17-trioxo-4,5:9,10-disecoandrosta-1(10),2-dien-4-oate (rxn03152; conditional)